Organism: Homo sapiens
Category: Metabolite Pathway / Metabolic

Description:
Zanubrutinib is a drug that is not metabolized by the human body as determined by current research and biotransformer analysis. Zanubrutinib passes through the liver and is then excreted from the body mainly through the kidney.

Proteins:
Solute carrier organic anion transporter family member 1B1 (SLCO1B1, Q9Y6L6)

Compounds and other labels in the diagram:
Liver

References:
PMID 29126136, PMID 10358072, PMID 10601278, PMID 10644574

Pathway: Zanubrutinib Drug Metabolism (SMP0130872, PW132540)